Sphingolipid changes in Parkinson L444P GBA mutation fibroblasts promote Alpha-synuclein aggregation
Sphingolipid changes in Parkinson L444P GBA mutation fibroblasts promote α-synuclein aggregation. Céline Galvagnion, et al. Brain. 2022 Mar;145(3):1038-1051. PMC9050548, F1

Simplified sphingolipid metabolic pathway.

Automatic matches of the figure's words to Mus musculus gene names (unchecked): Sh2, oh, H2, Dh
